Class: protein

Ligands:
A3-PGRNC15* (antibody, antagonist; pKd 9.7; human; PMID 39185427)
latozinemab (antibody, antagonist; human; PMID 37322482)
nivisnebart (antibody, antagonist; human)

Target: sortilin 1
Family: Sortilin family proteins
Genes: human SORT1; mouse Sort1; rat Sort1